PAM16: pathway-derived functional interactions
Reactome functional interaction network. Organism: Homo sapiens.

- PAM16 is acted on by [catalysis] PMPCA, PMPCB.
- PAM16 is functionally linked, without direction, to [same complex, shared input] NDUFB8, OTC.
- PAM16 is functionally linked, without direction, to [same complex] DNAJC19, GRPEL1, GRPEL2, HSPA9, TIMM17A, TIMM17B, TIMM21, TIMM23, TIMM44, TIMM50.